N(4)-hydroxycytidine
Macaca mulatta, Comparative Toxicogenomics Database, MeSH C010737

Effects on cell and tissue processes:
- N(4)-hydroxycytidine results in decreased viral genome replication, in Kidney, Cell Line (PMID 16723558)
- N(4)-hydroxycytidine results in decreased viral life cycle, in Kidney, Cell Line (PMID 16723558)
